# SREBF2, sterol regulatory element binding transcription factor 2 (Homo sapiens)

Lipid-related gene in the LIPID MAPS Proteome Database (LMP001475). Gene ID 6721. UniProt Q12772.

Synonyms: SREBP-2; SREBP2; bHLHd2
Map Location: 22q13
Summary: This gene encodes a member of the a ubiquitously expressed transcription factor that controls cholesterol homeostasis by regulating transcription of sterol-regulated genes. The encoded protein contains a basic helix-loop-helix-leucine zipper (bHLH-Zip) domain and binds the sterol regulatory element 1 motif. Alternate splicing results in multiple transcript variants. [provided by RefSeq, Jul 2013]
Function: Transcriptional activator required for lipid homeostasis. Regulates transcription of the LDL receptor gene as well as the cholesterol and to a lesser degree the fatty acid synthesis pathway (By similarity). Binds the sterol regulatory element 1 (SRE-1) (5'-ATCACCCCAC-3') found in the flanking region of the LDRL and HMG-CoA synthase genes.
Ptm: At low cholesterol the SCAP/SREBP complex is recruited into COPII vesicles for export from the ER. In the Golgi complex SREBPs are cleaved sequentially by site-1 and site-2 protease. The first cleavage by site-1 protease occurs within the luminal loop, the second cleavage by site-2 protease occurs within the first transmembrane domain and releases the transcription factor from the Golgi membrane. Apoptosis triggers cleavage by the cysteine proteases caspase-3 and caspase-7. {ECO
Ptm: Phosphorylated by AMPK, leading to suppress protein processing and nuclear translocation, and repress target gene expression.
Similarity: Belongs to the SREBP family.
Similarity: Contains 1 bHLH (basic helix-loop-helix) domain.
Subcellular Location: Endoplasmic reticulum membrane; Multi-pass membrane protein. Golgi apparatus membrane; Multi-pass membrane protein. Cytoplasmic vesicle, COPII-coated vesicle membrane; Multi-pass membrane protein. Note=Moves from the endoplasmic reticulum to the Golgi in the absence of sterols.
Subcellular Location: Processed sterol regulatory element-binding protein 2: Nucleus.
Subunit: Forms a tight complex with SCAP in the ER membrane. Efficient DNA binding of the soluble transcription factor fragment requires dimerization with another bHLH protein. Interacts with LMNA. Component of SCAP/SREBP complex composed of SREBF2, SCAP and RNF139; the complex hampers the interaction between SCAP and SEC24B, thereby reducing SREBF2 proteolytic processing. Interacts (via C-terminal domain) with RNF139.
Tissue Specificity: Ubiquitously expressed in adult and fetal tissues.
Reactome pathways: Activation of gene expression by SREBF (SREBP)
GO function: E-box binding (IDA); protein C-terminus binding (IPI); RNA polymerase II core promoter proximal region sequence-specific DNA binding (IDA); sequence-specific DNA binding transcription factor activity (IEA)
GO process: cellular lipid metabolic process (TAS); cellular response to laminar fluid shear stress (NAS); cholesterol metabolic process (IEA); lipid metabolic process (TAS); negative regulation of cholesterol efflux (IDA); negative regulation of transcription from RNA polymerase II promoter (IDA); positive regulation of cholesterol storage (IDA); positive regulation of transcription from RNA polymerase II promoter (IDA); regulation of cholesterol homeostasis (IEA); regulation of lipid transport by negative regulation of transcription from RNA polymerase II promoter (IDA); response to low-density lipoprotein particle (IEP); small molecule metabolic process (TAS); transcription, DNA-templated (IEA)
GO component: cytoplasm (IDA); cytoplasmic vesicle (IEA); cytosol (TAS); endoplasmic reticulum (IDA); endoplasmic reticulum membrane (TAS); Golgi membrane (TAS); nucleolus (IDA); nucleoplasm (TAS); nucleus (IDA); SREBP-SCAP-Insig complex (IDA)
Domains: Myc-type, basic helix-loop-helix (bHLH) domain